Organism: Bos taurus
Source: Phospho.ELM

Substrates and sites (1):
- GRK5 (G protein-coupled receptor kinase 5): S484 CKDVLDIEQFSTVKGVNLDHT; T485 KDVLDIEQFSTVKGVNLDHTD; PMID 8120045

Kinase or kinase group: GRK-5
